Relations of Homo sapiens SCN2A in HumanCyc, through Pathway Commons
The pairs below are inferred automatically from reactions and complexes. Any citations are for those, not for the pair itself.

SCN2A catalyses a step that follows the step catalysed by ATP1A1 [PMID 1309946, 1325650, 2430951, 2477373, 2559024, 2838329 and 51 more]; ATP1A2 [PMID 1309946, 1325650, 2430951, 2477373, 2559024, 2838329 and 51 more]; ATP1A3 [PMID 1309946, 1325650, 2430951, 2477373, 2559024, 2838329 and 51 more]; ATP1A4 [PMID 1309946, 1325650, 2430951, 2477373, 2559024, 2838329 and 51 more]; ATP1B1 [PMID 1309946, 1325650, 2430951, 2477373, 2559024, 2838329 and 51 more]; ATP1B2 [PMID 1309946, 1325650, 2430951, 2477373, 2559024, 2838329 and 51 more]; ATP1B3 [PMID 1309946, 1325650, 2430951, 2477373, 2559024, 2838329 and 51 more]; FXYD2 [PMID 1309946, 1325650, 2430951, 2477373, 2559024, 2838329 and 51 more]; NKAIN1; NKAIN2; NKAIN3; NKAIN4; SLC24A2; SLC24A3; SLC24A4; SLC24A5; SLC8A1; SLC8A2.
SCN2A catalyses a step that precedes the step catalysed by ATP1A1 [PMID 1309946, 1325650, 2430951, 2477373, 2559024, 2838329 and 51 more]; ATP1A2 [PMID 1309946, 1325650, 2430951, 2477373, 2559024, 2838329 and 51 more]; ATP1A3 [PMID 1309946, 1325650, 2430951, 2477373, 2559024, 2838329 and 51 more]; ATP1A4 [PMID 1309946, 1325650, 2430951, 2477373, 2559024, 2838329 and 51 more]; ATP1B1 [PMID 1309946, 1325650, 2430951, 2477373, 2559024, 2838329 and 51 more]; ATP1B2 [PMID 1309946, 1325650, 2430951, 2477373, 2559024, 2838329 and 51 more]; ATP1B3 [PMID 1309946, 1325650, 2430951, 2477373, 2559024, 2838329 and 51 more]; FXYD2 [PMID 1309946, 1325650, 2430951, 2477373, 2559024, 2838329 and 51 more]; NKAIN1; NKAIN2; NKAIN3; NKAIN4; SLC24A2; SLC24A3; SLC24A4; SLC24A5 [PMID 1309946, 1325650, 7720699, 8626462, 8987816, 9037075 and 41 more]; SLC8A1; SLC8A2.
SCN2A controls transport of the chemical sodium(1+) [PMID 1309946, 1325650, 7720699, 8626462, 8987816, 9037075 and 38 more].